# Tremetone
KEGG compound C08992

## Properties
- Formula: C13H14O2
- Exact mass: 202.0994
- Mol weight: 202.25

## Cross-references
- CAS: 4976-25-4
- PubChem: 11184
- KNApSAcK: C00002412
- NIKKAJI: J8.791B
